Lrrtm1
Organism: Rattus norvegicus
Protein name: Leucine-rich repeat transmembrane neuronal protein 1

Receptors in cell-cell communication lists:
Nrxn1 (Neurexin-1): listed by ConnectomeDB2025; PMID 20519524, 30262834
Nrxn2 (Neurexin-2): listed by ConnectomeDB2025; PMID 20519524
Nrxn3 (Neurexin-3): listed by ConnectomeDB2025; PMID 20519524